Organism: Limosilactobacillus fermentum (strain NBRC 3956 / LMG 18251) (Lactobacillus fermentum)

Sub-pathway: pyruvate from D-glyceraldehyde 3-phosphate
Step 2 of 5: Phosphoglycerate kinase, gene pgk (LAF_0364), UniProt B2GAL8, EC 2.7.2.3
  (2R)-3-phosphoglycerate + ATP = (2R)-3-phospho-glyceroyl phosphate + ADP [RHEA:14801]
  Location: Cytoplasm
  Evidence for the pathway: by sequence model
Step 4 of 5: Enolase, gene eno (LAF_0366), UniProt B2GAM0, EC 4.2.1.11
  (2R)-2-phosphoglycerate = phosphoenolpyruvate + H2O [RHEA:10164]
  Cofactors: Mg(2+)
  Location: Cytoplasm. Secreted. Cell surface
  Evidence for the pathway: by sequence model

Pathway: glycolysis (carbohydrate degradation) in Limosilactobacillus fermentum (strain NBRC 3956 / LMG 18251) (Lactobacillus fermentum).
